Type: synthetic organic

Targets:
GluK1 [GRIK1] (antagonist, selective; human)
GluK2 [GRIK2] (antagonist, selective; human)

Ligand: 2,4-epi-neodysiherbaine